# thiochrome
Type: synthetic organic

Targets:
1. M1 receptor [CHRM1] (allosteric modulator, neutral; pKd 4.1; human; PMID 14722259)
2. M2 receptor [CHRM2] (allosteric modulator, neutral; pKd 3.9; human; PMID 14722259)
3. M3 receptor [CHRM3] (allosteric modulator, neutral; pKd 4.4; human; PMID 14722259)
4. M4 receptor [CHRM4] (allosteric modulator, positive; pKd 4.0; human; PMID 14722259)